Reaction: reduced [NADPH--hemoprotein reductase] + (S)-scoulerine + O2 = oxidized [NADPH--hemoprotein reductase] + (S)-cheilanthifoline + 2 H2O
Not balanced or not checked.
Compounds:
- reduced [NADPH--hemoprotein reductase] (MNXM1090405; rheaG:11964)
- (S)-scoulerine (MNXM1302; chebi:17129), C19H21NO4, charge 0, SMILES COC1=CC2=C(C=C1O)[C@@H]1CC3=C(CN1CC2)C(O)=C(OC)C=C3
- O2 (MNXM735438; chebi:15379), O2, charge 0, SMILES O=O
- oxidized [NADPH--hemoprotein reductase] (MNXM1090406; rheaG:11965)
- (S)-cheilanthifoline (MNXM1968; chebi:16233), C19H19NO4, charge 0, SMILES COC1=CC2=C(C=C1O)[C@@H]1CC3=C(CN1CC2)C1=C(C=C3)OCO1
- H2O (WATER; mnx:WATER), H2O, charge 0, SMILES [H]O[H]

The same reaction in each source database:
- Rhea: (S)-scoulerine + reduced [NADPH--hemoprotein reductase] + O2 = (S)-cheilanthifoline + oxidized [NADPH--hemoprotein reductase] + 2 H2O + H(+)

Names: (S)-cheilanthifoline synthase
EC numbers: 1.14.19.65 ((S)-cheilanthifoline synthase)
Source identifiers: Rhea 20485
MetaNetX MNXR166094
